Klri1 (MGI:MGI:3530275)
GO-CAM causal activity model. Organism: Mus musculus.

Other statements:
- Klri1 (located in plasma membrane) [PMID 15650876]